Relations of Homo sapiens SLC39A4 in Comparative Toxicogenomics Database, through Pathway Commons
Gene-to-gene relations here were derived automatically, often by joining two papers through a shared chemical. They need not mean that one gene acts on the other.

SLC39A4 catalyses a step that precedes the step catalysed by IL1A [PMID 2458983, 12801924, 14709598, 15322118, 17126599, 17202136].
SLC39A4 changes the state of A1BG [PMID 12801924, 14709598, 15322118, 17126599, 17202136, 23896426]; A2M [PMID 12801924, 14709598, 15322118, 17126599, 17202136, 23896426]; ADRB2 [PMID 11752207, 12801924, 14709598, 15322118, 16567806, 17126599 and 1 more]; AGT [PMID 12801924, 14709598, 15322118, 17126599, 17202136, 23896426]; AHSG [PMID 12801924, 14709598, 15322118, 17126599, 17202136, 23896426]; ALB [PMID 12801924, 14709598, 15322118, 17034863, 17126599, 17202136 and 1 more]; ALDOA [PMID 12801924, 14534351, 14709598, 15322118, 17126599, 17202136]; ALG2 [PMID 12801924, 14709598, 15322118, 17126599, 17202136, 18997320]; AMBP [PMID 12801924, 14709598, 15322118, 17126599, 17202136, 23896426]; APCS [PMID 12801924, 14709598, 15322118, 17126599, 17202136, 23896426]; APLP1 [PMID 12801924, 14709598, 15322118, 17126599, 17202136, 24855651]; APLP2 [PMID 12801924, 14709598, 15322118, 17126599, 17202136, 24855651]; APOA1 [PMID 12801924, 14709598, 15322118, 17126599, 17202136, 23896426]; APOA2 [PMID 12801924, 14709598, 15322118, 17126599, 17202136, 23896426]; APOA4 [PMID 12801924, 14709598, 15322118, 17126599, 17202136, 23896426]; APOB [PMID 12801924, 14709598, 15322118, 17126599, 17202136, 23896426]; APOE [PMID 12801924, 14709598, 15322118, 17126599, 17202136, 23896426]; APOL1 [PMID 12801924, 14709598, 15322118, 17126599, 17202136, 23896426]; APP [PMID 12801924, 14709598, 15322118, 15699049, 16266835, 16325427 and 8 more]; ARNT [PMID 11739637, 12801924, 14709598, 15322118, 17126599, 17202136]; ASPA [PMID 12801924, 14709598, 15322118, 17027983, 17126599, 17194761 and 1 more]; ATXN3 [PMID 12801924, 14709598, 15322118, 17126599, 17202136, 17300980]; BDKRB1 [PMID 11880373, 12801924, 14709598, 15322118, 17126599, 17202136]; BID [PMID 12801924, 14709598, 15322118, 16606632, 17126599, 17202136]; C1QB [PMID 12801924, 14709598, 15322118, 17126599, 17202136, 23896426].
SLC39A4 changes the state of C1QC [PMID 12801924, 14709598, 15322118, 17126599, 17202136, 23896426]; C1R [PMID 12801924, 14709598, 15322118, 17126599, 17202136, 23896426]; C1S [PMID 12801924, 14709598, 15322118, 17126599, 17202136, 23896426]; C3 [PMID 12801924, 14709598, 15322118, 17126599, 17202136, 23896426]; C4B [PMID 12801924, 14709598, 15322118, 17126599, 17202136, 23896426]; C4BPA [PMID 12801924, 14709598, 15322118, 17126599, 17202136, 23896426]; C4BPB [PMID 12801924, 14709598, 15322118, 17126599, 17202136, 23896426]; C5 [PMID 12801924, 14709598, 15322118, 17126599, 17202136, 23896426]; C6 [PMID 12801924, 14709598, 15322118, 17126599, 17202136, 23896426]; C8A [PMID 12801924, 14709598, 15322118, 17126599, 17202136, 23896426]; C8B [PMID 12801924, 14709598, 15322118, 17126599, 17202136, 23896426]; C8G [PMID 12801924, 14709598, 15322118, 17126599, 17202136, 23896426]; CASP3 [PMID 12801924, 14709598, 15322118, 16472982, 16799065, 17126599 and 3 more]; CASP9 [PMID 12801924, 14709598, 15322118, 17126599, 17202136, 29115570]; CCS [PMID 12801924, 14709598, 15322118, 15736924, 17126599, 17202136]; CDH1 [PMID 12801924, 14709598, 15322118, 16844947, 17126599, 17202136]; CFB [PMID 12801924, 14709598, 15322118, 17126599, 17202136, 23896426]; CFH [PMID 12801924, 14709598, 15322118, 17126599, 17202136, 23896426]; CFI [PMID 12801924, 14709598, 15322118, 17126599, 17202136, 23896426]; CLU [PMID 12801924, 14709598, 15322118, 17126599, 17202136, 23896426]; CP [PMID 12801924, 14709598, 15322118, 17126599, 17202136, 23896426]; CPN1 [PMID 12801924, 14709598, 15322118, 17126599, 17202136, 23896426]; CPN2 [PMID 12801924, 14709598, 15322118, 17126599, 17202136, 23896426]; CSNK2A1 [PMID 12801924, 14709598, 15322118, 17126599, 17202136, 22317921]; CTNNB1 [PMID 12801924, 14709598, 15322118, 16844947, 17126599, 17202136].
SLC39A4 changes the state of CXCL8 [PMID 12801924, 14709598, 15322118, 16606632, 17126599, 17202136 and 1 more]; DCD [PMID 12801924, 14709598, 15322118, 17126599, 17202136, 23896426]; DSP [PMID 12801924, 14709598, 15322118, 17126599, 17202136, 23896426]; EEF1A1 [PMID 12801924, 14534351, 14709598, 15322118, 17126599, 17202136]; ENO1 [PMID 12801924, 14534351, 14709598, 15322118, 17126599, 17202136]; ESR1 [PMID 12801924, 14640689, 14709598, 15322118, 17126599, 17202136]; F12 [PMID 12801924, 14709598, 15322118, 17126599, 17202136, 23896426]; F13B [PMID 12801924, 14709598, 15322118, 17126599, 17202136, 23896426]; F2 [PMID 12801924, 14709598, 15322118, 17126599, 17202136, 23896426]; FCN3 [PMID 12801924, 14709598, 15322118, 17126599, 17202136, 23896426]; FGA [PMID 12801924, 14709598, 15322118, 17126599, 17202136, 23896426]; FN1 [PMID 12801924, 14709598, 15322118, 17126599, 17202136, 23896426]; GAPDH [PMID 12801924, 14534351, 14709598, 15322118, 17126599, 17202136]; GCLC [PMID 12801924, 14709598, 15322118, 17126599, 17202136]; GH1 [PMID 12801924, 12915731, 14709598, 15322118, 17126599, 17202136]; GLRA1 [PMID 12801924, 14709598, 15322118, 16842826, 17126599, 17202136]; GSN [PMID 12801924, 14709598, 15322118, 17126599, 17202136, 23896426]; HBA1 [PMID 12801924, 14709598, 15322118, 17126599, 17202136, 23896426]; HBA2 [PMID 12801924, 14709598, 15322118, 17126599, 17202136, 23896426]; HBB [PMID 12801924, 14709598, 15322118, 17126599, 17202136, 23896426]; HBEGF [PMID 12801924, 12972402, 14709598, 15322118, 17126599, 17202136]; HDAC1 [PMID 12801924, 14709598, 15322118, 16439135, 17126599, 17202136]; HDAC4 [PMID 12801924, 14709598, 15322118, 16439135, 17126599, 17202136]; HDAC8 [PMID 12801924, 14709598, 15322118, 16681389, 17126599, 17202136]; HIF1A [PMID 11739637, 12801924, 14709598, 15322118, 17126599, 17202136].
SLC39A4 changes the state of HMOX1 [PMID 12801924, 14709598, 15322118, 17126599, 17202136, 17244614]; HP [PMID 12801924, 14709598, 15322118, 17126599, 17202136, 23896426]; HPR [PMID 12801924, 14709598, 15322118, 17126599, 17202136, 23896426]; HPX [PMID 12801924, 14709598, 15322118, 17126599, 17202136, 23896426]; HRG [PMID 12801924, 14709598, 15322118, 17126599, 17202136, 23896426]; HRNR [PMID 12801924, 14709598, 15322118, 17126599, 17202136, 23896426]; HSF1 [PMID 12801924, 14709598, 15322118, 16460681, 17126599, 17202136 and 1 more]; HSPA1A [PMID 12801924, 14709598, 15322118, 16460681, 17126599, 17202136 and 1 more]; ICAM1 [PMID 12801924, 14709598, 15322118, 16606632, 17126599, 17202136]; IFNG [PMID 12801924, 14709598, 15322118, 17126599, 17150331, 17202136]; IGF1 [PMID 9648927, 12801924, 14709598, 15322118, 17126599, 17202136]; IGF1R [PMID 9648927, 12801924, 14709598, 15322118, 17126599, 17202136]; IGF2 [PMID 9648927, 12801924, 14709598, 15322118, 17126599, 17202136]; IGFALS [PMID 12801924, 14709598, 15322118, 17126599, 17202136, 23896426]; IGH [PMID 12801924, 14709598, 15322118, 17126599, 17202136, 23896426]; IGHA1 [PMID 12801924, 14709598, 15322118, 17126599, 17202136, 23896426]; IGHG1 [PMID 12801924, 14709598, 15322118, 17126599, 17202136, 23896426]; IGHG4 [PMID 12801924, 14709598, 15322118, 17126599, 17202136, 23896426]; IGHM [PMID 12801924, 14709598, 15322118, 17126599, 17202136, 23896426]; IGK [PMID 12801924, 14709598, 15322118, 17126599, 17202136, 23896426]; IGKV1-17 [PMID 12801924, 14709598, 15322118, 17126599, 17202136, 23896426]; IGKV3-20 [PMID 12801924, 14709598, 15322118, 17126599, 17202136, 23896426]; IGKV3D-15 [PMID 12801924, 14709598, 15322118, 17126599, 17202136, 23896426]; IGL [PMID 12801924, 14709598, 15322118, 17126599, 17202136, 23896426]; IGLV3-21 [PMID 12801924, 14709598, 15322118, 17126599, 17202136, 23896426].
SLC39A4 changes the state of IKBKB [PMID 12801924, 14709598, 15322118, 17029595, 17126599, 17202136]; IL10 [PMID 12801924, 14709598, 15322118, 17126599, 17150331, 17202136]; IL1B [PMID 2107032, 8980878, 9368606, 12801924, 14709598, 15322118 and 2 more]; IL3 [PMID 1530641, 12801924, 14709598, 15322118, 17126599, 17202136]; IL6 [PMID 12801924, 14709598, 15322118, 16606632, 17126599, 17202136]; IL6ST [PMID 12801924, 14709598, 15322118, 16606632, 17126599, 17202136]; INS [PMID 12801924, 14709598, 15322118, 16362452, 16969698, 17126599 and 1 more]; ITIH1 [PMID 12801924, 14709598, 15322118, 17126599, 17202136, 23896426]; ITIH2 [PMID 12801924, 14709598, 15322118, 17126599, 17202136, 23896426]; ITIH3 [PMID 12801924, 14709598, 15322118, 17126599, 17202136, 23896426]; ITIH4 [PMID 12801924, 14709598, 15322118, 17126599, 17202136, 23896426]; JCHAIN [PMID 12801924, 14709598, 15322118, 17126599, 17202136, 23896426]; JUP [PMID 12801924, 14709598, 15322118, 17126599, 17202136, 23896426]; KLK3 [PMID 12801924, 14709598, 15322118, 17126599, 17202136, 17253189]; KLKB1 [PMID 12801924, 14709598, 15322118, 17126599, 17202136, 23896426]; KNG1 [PMID 12801924, 14709598, 15322118, 17126599, 17202136, 23896426]; KRT1 [PMID 12801924, 14709598, 15322118, 17126599, 17202136, 23896426]; KRT10 [PMID 12801924, 14709598, 15322118, 17126599, 17202136, 23896426]; KRT14 [PMID 12801924, 14709598, 15322118, 17126599, 17202136, 23896426]; KRT16 [PMID 12801924, 14709598, 15322118, 17126599, 17202136, 23896426]; KRT2 [PMID 12801924, 14709598, 15322118, 17126599, 17202136, 23896426]; KRT5 [PMID 12801924, 14709598, 15322118, 17126599, 17202136, 23896426]; KRT6A [PMID 12801924, 14709598, 15322118, 17126599, 17202136, 23896426]; KRT9 [PMID 12801924, 14709598, 15322118, 17126599, 17202136, 23896426]; LATS1 [PMID 12801924, 14709598, 15322118, 17126599, 17202136, 35027733].
SLC39A4 changes the state of LATS2 [PMID 12801924, 14709598, 15322118, 17126599, 17202136, 35027733]; LBP [PMID 12801924, 14709598, 15322118, 17126599, 17202136, 23896426]; MDM2 [PMID 12801924, 14709598, 15322118, 16965791, 17126599, 17202136]; MDM4 [PMID 12801924, 14709598, 15322118, 16965791, 17126599, 17202136]; MGMT [PMID 12549918, 12801924, 12974631, 14709598, 15322118, 17126599 and 1 more]; MID1 [PMID 12801924, 14709598, 15322118, 16529770, 17126599, 17202136]; MMP3 [PMID 12801924, 12972402, 14709598, 15322118, 17126599, 17202136]; MMP9 [PMID 12801924, 14709598, 15322118, 16606632, 17126599, 17137715 and 1 more]; MT1A [PMID 10364181, 10548558, 10610721, 10681536, 11301334, 12032886 and 21 more]; MT2A [PMID 1459136, 10364181, 10610721, 10681536, 10716985, 10830841 and 23 more]; MT3 [PMID 10364181, 10610721, 10681536, 11087412, 11301334, 11994011 and 32 more]; MTF1 [PMID 1459136, 12801924, 14709598, 15322118, 16460681, 17126599 and 2 more]; NFKBIA [PMID 12801924, 14709598, 15322118, 17029595, 17126599, 17202136]; NME1 [PMID 12801924, 14534351, 14709598, 15322118, 17126599, 17202136]; ORM2 [PMID 12801924, 14709598, 15322118, 17126599, 17202136, 23896426]; P4HB [PMID 12801924, 14534351, 14709598, 15322118, 17126599, 17202136]; PARP1 [PMID 12801924, 14709598, 15322118, 15966574, 16472982, 16799065 and 9 more]; PDIA3 [PMID 12801924, 14534351, 14709598, 15322118, 17126599, 17202136]; PGLYRP2 [PMID 12801924, 14506276, 14709598, 15322118, 17126599, 17202136 and 1 more]; PLG [PMID 12801924, 14709598, 15322118, 17126599, 17202136, 23896426]; PON1 [PMID 12801924, 14709598, 15322118, 17126599, 17202136, 23896426]; PRDX1 [PMID 12801924, 14534351, 14709598, 15322118, 17126599, 17202136]; PRLR [PMID 12801924, 12915731, 14709598, 15322118, 17126599, 17202136]; PSPH [PMID 12801924, 14534351, 14709598, 15322118, 17126599, 17202136]; PTK2 [PMID 12107073, 12801924, 14709598, 15322118, 15966574, 17126599 and 5 more].
SLC39A4 changes the state of PZP [PMID 12801924, 14709598, 15322118, 17126599, 17202136, 23896426]; S100A2 [PMID 12801924, 14709598, 15322118, 17050004, 17126599, 17202136 and 1 more]; S100A7 [PMID 12801924, 14709598, 15322118, 17126599, 17202136, 23896426]; S100A8 [PMID 12801924, 14709598, 15322118, 17050004, 17126599, 17202136]; S100A9 [PMID 12801924, 14709598, 15322118, 17050004, 17126599, 17202136]; SELENOP [PMID 12801924, 14709598, 15322118, 17126599, 17202136, 23896426]; SEMG1 [PMID 12801924, 14709598, 15322118, 16582407, 17126599, 17202136]; SEMG2 [PMID 12801924, 14709598, 15322118, 17126599, 17202136, 17253189]; SERPINA1 [PMID 12801924, 14709598, 15322118, 17126599, 17202136, 23896426]; SERPINA3 [PMID 12801924, 14709598, 15322118, 17126599, 17202136, 23896426]; SERPINA4 [PMID 12801924, 14709598, 15322118, 17126599, 17202136, 23896426]; SERPINA5 [PMID 12801924, 14709598, 15322118, 17126599, 17202136, 17253189]; SERPINA6 [PMID 12801924, 14709598, 15322118, 17126599, 17202136, 23896426]; SERPIND1 [PMID 12801924, 14709598, 15322118, 17126599, 17202136, 23896426]; SHBG [PMID 12801924, 14709598, 15322118, 17126599, 17202136, 23896426]; SIVA1 [PMID 12801924, 14709598, 15322118, 16683188, 17126599, 17202136]; SLC15A1 [PMID 12801924, 14709598, 15322118, 17126599, 17202136, 21712612]; SLC39A7 [PMID 12801924, 14709598, 15322118, 17126599, 17202136, 22317921]; SLC5A1 [PMID 12801924, 14709598, 15322118, 17126599, 17202136, 20073493]; SOD1 [PMID 12801924, 14709598, 15322118, 16583143, 17126599, 17202136 and 3 more]; SP1 [PMID 12801924, 14709598, 15322118, 17126599, 17202136, 20073493]; TF [PMID 12801924, 14709598, 15322118, 17034863, 17126599, 17202136 and 1 more]; TNF [PMID 2107032, 8980878, 12801924, 14709598, 15322118, 17126599 and 2 more]; TNFAIP3 [PMID 12801924, 14709598, 15322118, 17126599, 17202136, 21035309]; TP53 [PMID 12801924, 14709598, 15322118, 16768444, 16909841, 17126599 and 2 more].
SLC39A4 changes the state of TP73 [PMID 12801924, 14709598, 15322118, 17126599, 17170001, 17202136]; TPI1 [PMID 12801924, 14534351, 14709598, 15322118, 17126599, 17202136]; TRAF1 [PMID 12801924, 14709598, 15322118, 17126599, 17202136, 21035309]; TTR [PMID 12801924, 14709598, 15322118, 17126599, 17202136, 17630783 and 1 more]; TUFM [PMID 12801924, 14534351, 14709598, 15322118, 17126599, 17202136]; VEGFA [PMID 12801924, 14709598, 15322118, 16606632, 17126599, 17202136]; VTN [PMID 12801924, 14709598, 15322118, 17126599, 17202136, 23896426]; XPA [PMID 10783332, 12801924, 14709598, 15265038, 15322118, 17126599 and 3 more].
SLC39A4 has its expression controlled by PIK3CA [PMID 20453058].
SLC39A4 is affected by (-)-epigallocatechin 3-gallate [PMID 20471814]; 2,3,7,8-tetrachlorodibenzodioxine [PMID 20106945, 21215274, 21632981]; Arsenic [PMID 25304211]; Licochalcone B [PMID 33647349]; N,N,N',N'-tetrakis(2-pyridylmethyl)ethylenediamine [PMID 18020946, 19083439]; N-benzyloxycarbonyl-L-leucyl-L-leucyl-L-leucinal [PMID 17202136]; Zinc deficiency [PMID 12801924, 15753530, 17202136, 18020946, 20479680]; ammonium chloride [PMID 17202136]; aristolochic acid A [PMID 33212167]; benzo[a]pyrene [PMID 20106945, 27195522, 27901495]; bisphenol A [PMID 25181051, 30903817]; calcitriol [PMID 20089671]; cisplatin [PMID 24280081]; cobalt dichloride [PMID 19376846]; coumestrol [PMID 19167446]; cyclosporin A [PMID 25562108, 27989131]; ethyl methanesulfonate [PMID 23649840]; formaldehyde [PMID 23649840]; hydrogen peroxide [PMID 20044591]; methyl methanesulfonate [PMID 23649840]; quercetin [PMID 21632981]; rotenone [PMID 29955902]; sucrose [PMID 17202136]; valproic acid [PMID 29154799]; zinc dichloride [PMID 20471814].